1-pentyfluoro-1H-indole-3-carboxylic acid 8-quinolinyl ester
Rattus norvegicus, Comparative Toxicogenomics Database, MeSH C000620621

Interactions in context:
- 1-pentyfluoro-1H-indole-3-carboxylic acid 8-quinolinyl ester binds to and results in increased activity of CNR1 protein (PMID 26686391)
- AM 251 inhibits the reaction [1-pentyfluoro-1H-indole-3-carboxylic acid 8-quinolinyl ester binds to and results in increased activity of CNR1 protein] (PMID 26686391)

Effects on cell and tissue processes:
- 1-pentyfluoro-1H-indole-3-carboxylic acid 8-quinolinyl ester results in decreased action potential, in Hippocampus, Neurons, Cells, Cultured (PMID 27262380)
- Rimonabant inhibits the reaction [1-pentyfluoro-1H-indole-3-carboxylic acid 8-quinolinyl ester results in decreased action potential], in Hippocampus, Neurons, Cells, Cultured (PMID 27262380)
- 1-pentyfluoro-1H-indole-3-carboxylic acid 8-quinolinyl ester affects dopamine metabolic process, in Nucleus Accumbens (PMID 26686391)
- [1-pentyfluoro-1H-indole-3-carboxylic acid 8-quinolinyl ester affects dopamine metabolic process] which results in increased abundance of Dopamine, in Nucleus Accumbens (PMID 26686391)
